Organism: Arabidopsis thaliana (Mouse-ear cress)

Sub-pathway: S-adenosylmethioninamine from S-adenosyl-L-methionine
Step 1 of 1: S-adenosylmethionine decarboxylase proenzyme 1, gene SAMDC1 (At3g02470), UniProt Q96286, EC 4.1.1.50
  S-adenosyl-L-methionine + H(+) = S-adenosyl 3-(methylsulfanyl)propylamine + CO2 [RHEA:15981] PMID:10578049
  Cofactors: pyruvate
  Evidence for the pathway: curator inference
Step 1 of 1: S-adenosylmethionine decarboxylase proenzyme 2, gene SAMDC2 (At5g15950), UniProt Q9S7T9, EC 4.1.1.50
  S-adenosyl-L-methionine + H(+) = S-adenosyl 3-(methylsulfanyl)propylamine + CO2 [RHEA:15981]
  Cofactors: pyruvate
  Function: Essential for biosynthesis of the polyamines spermidine and spermine. Essential for polyamine homeostasis, and normal plant embryogenesis, growth and development.
  Evidence for the pathway: curator inference
Step 1 of 1: S-adenosylmethionine decarboxylase proenzyme 3, gene SAMDC3 (At3g25570), UniProt Q9LSU6, EC 4.1.1.50
  S-adenosyl-L-methionine + H(+) = S-adenosyl 3-(methylsulfanyl)propylamine + CO2 [RHEA:15981]
  Cofactors: pyruvate
  Evidence for the pathway: curator inference
Step 1 of 1: S-adenosylmethionine decarboxylase proenzyme 4, gene SAMDC4 (At5g18930), UniProt Q3E9D5, EC 4.1.1.50
  S-adenosyl-L-methionine + H(+) = S-adenosyl 3-(methylsulfanyl)propylamine + CO2 [RHEA:15981] PMID:16699540
  Cofactors: pyruvate
  Function: Essential for biosynthesis of the polyamines spermidine and spermine. Essential for polyamine homeostasis, and normal plant embryogenesis, growth and development.
  Evidence for the pathway: curator inference

Pathway: S-adenosylmethioninamine biosynthesis (amine and polyamine biosynthesis) in Arabidopsis thaliana (Mouse-ear cress).
